3-hydroxy-5-methylbenzaldehyde (cpd32828) in ModelSEED biochemistry

formula C8H8O2, charge 0, mass 136.15; SMILES Cc1cc(O)cc(C=O)c1; InChIKey BTLHCFVCIGAAPF-UHFFFAOYSA-N

MetaCyc CPD-18279

Formed in:
- NAD + 3-(hydroxymethyl)-5-methylphenol <=> NADH + H+ + 3-hydroxy-5-methylbenzaldehyde (rxn41268)
Consumed in:
- H2O + NADP + 3-hydroxy-5-methylbenzaldehyde => NADPH + 2 H+ + 3-hydroxy-5-methyl-benzoate (rxn45013)